Dimethylallyl diphosphate biosynthesis in Bacillus cereus (strain AH820)

Class: Isoprenoid biosynthesis

Sub-pathway: dimethylallyl diphosphate from (2E)-4-hydroxy-3-methylbutenyl diphosphate
Step 1 of 1: 4-hydroxy-3-methylbut-2-enyl diphosphate reductase, gene ispH (BCAH820_4310), UniProt B7JN13, EC 1.17.7.4
  isopentenyl diphosphate + 2 oxidized [2Fe-2S]-[ferredoxin] + H2O = (2E)-4-hydroxy-3-methylbut-2-enyl diphosphate + 2 reduced [2Fe-2S]-[ferredoxin] + 2 H(+) [RHEA:24488]
  dimethylallyl diphosphate + 2 oxidized [2Fe-2S]-[ferredoxin] + H2O = (2E)-4-hydroxy-3-methylbut-2-enyl diphosphate + 2 reduced [2Fe-2S]-[ferredoxin] + 2 H(+) [RHEA:24825]
  Cofactors: [4Fe-4S] cluster
  Evidence for the pathway: by sequence model
